compound 14a [PMID: 34795866]
Type: synthetic organic

Targets:
1. apelin receptor [APLNR] (agonist; pEC50 9.6; human; PMID 34795866)
2. apelin receptor [Aplnr] (agonist; pEC50 10.5; rat; PMID 34795866)